# GDNF family
Organism: Homo sapiens
Source: ICELLNET complex, subfamily

Members (9):
ARTN, GDNF, GFRA1, GFRA2, GFRA3, GFRA4, NRTN, PSPN, RET